Poxviridae protein A34
KEGG ortholog K25941
Symbol: A34R

Pathways
* Virion - Orthopoxvirus (map03268)

Functional classification
* KEGG Orthology (KO) > Brite Hierarchies > Viral protein families > Viral proteins
* Viral proteins > dsDNA viruses > Poxviridae

References
* Smith GL et al. Nucleotide sequence of 42 kbp of vaccinia virus strain WR from near the right inverted terminal repeat. J Gen Virol 72 ( Pt 6):1349-76 (1991) PMID:2045793
* Perdiguero B et al. Vaccinia virus A34 glycoprotein determines the protein composition of the extracellular virus envelope. J Virol 82:2150-60 (2008) doi:10.1128/JVI.01969-07
